RHEA:56904: an acyl-AMP + CoA = an acyl-CoA + AMP + H(+)

Left side:
- an acyl-AMP [acyl-AMP(1−)]: CHEBI:141131; formula C11H12N5O8PR, charge -1; SMILES *C(=O)OP(=O)([O-])OC[C@H]1O[C@@H](n2cnc3c(N)ncnc32)[C@H](O)[C@@H]1O
- CoA [coenzyme A(4−)]: CHEBI:57287; formula C21H32N7O16P3S, charge -4; SMILES CC(C)(COP(=O)([O-])OP(=O)([O-])OC[C@H]1O[C@@H](n2cnc3c(N)ncnc32)[C@H](O)[C@@H]1OP(=O)([O-])[O-])[C@@H](O)C(=O)NCCC(=O)NCCS
Right side:
- an acyl-CoA [acyl-CoA(4−)]: CHEBI:58342; formula C22H31N7O17P3SR, charge -4; SMILES [1*]C(=O)SCCNC(=O)CCNC(=O)[C@H](O)C(C)(C)COP(=O)([O-])OP(=O)([O-])OC[C@H]1O[C@@H](n2cnc3c(N)ncnc32)[C@H](O)[C@@H]1OP(=O)([O-])[O-]
- AMP [adenosine 5'-monophosphate(2−)]: CHEBI:456215; formula C10H12N5O7P, charge -2; SMILES Nc1ncnc2c1ncn2[C@@H]1O[C@H](COP(=O)([O-])[O-])[C@@H](O)[C@H]1O
- H(+) [hydron]: CHEBI:15378; formula H, charge 1; SMILES [H+]
Reaction SMILES (left to right): *C(=O)OP(=O)([O-])OC[C@H]1O[C@@H](N2C=NC3=C2N=CN=C3N)[C@H](O)[C@@H]1O.CC(C)(COP(=O)([O-])OP(=O)([O-])OC[C@H]1O[C@@H](N2C=NC3=C2N=CN=C3N)[C@H](O)[C@@H]1OP(=O)([O-])[O-])[C@@H](O)C(=O)NCCC(=O)NCCS>>[1*]C(=O)SCCNC(=O)CCNC(=O)[C@H](O)C(C)(C)COP(=O)([O-])OP(=O)([O-])OC[C@H]1O[C@@H](N2C=NC3=C2N=CN=C3N)[C@H](O)[C@@H]1OP(=O)([O-])[O-].NC1=NC=NC2=C1N=CN2[C@@H]1O[C@H](COP(=O)([O-])[O-])[C@@H](O)[C@H]1O.[H+]
Status: approved, chemically balanced.
Comment: RHEA:56904 part of RHEA:24336
General form of 12 reaction(s):
- 2-hydroxybenzoyl-5'-AMP + CoA = 2-hydroxybenzoyl-CoA + AMP + H(+) (RHEA:51788)
- IC-asc-C9-AMP + CoA = IC-asc-C9-CoA + AMP + H(+) (RHEA:66248)
- IC-asc-C7-AMP + CoA = IC-asc-C7-CoA + AMP + H(+) (RHEA:66260)
- (indol-3-yl)acetyl-AMP + CoA = (indol-3-yl)acetyl-CoA + AMP + H(+) (RHEA:69723)
- phenylacetyl-AMP + CoA = phenylacetyl-CoA + AMP + H(+) (RHEA:69731)
- benzoyl-AMP + CoA = benzoyl-CoA + AMP + H(+) (RHEA:69807)
- 2-aminobenzoyl-AMP + CoA = anthraniloyl-CoA + AMP + H(+) (RHEA:70011)
- (E)-4-coumaroyl-AMP + CoA = (E)-4-coumaroyl-CoA + AMP + H(+) (RHEA:72423)
- (E)-caffeoyl-AMP + CoA = (E)-caffeoyl-CoA + AMP + H(+) (RHEA:72435)
- (E)-feruloyl-AMP + CoA = (E)-feruloyl-CoA + AMP + H(+) (RHEA:72443)
- (E)-sinapoyl-AMP + CoA = (E)-sinapoyl-CoA + AMP + H(+) (RHEA:72607)
- (E,E)-piperoyl-AMP + CoA = (E,E)-piperoyl-CoA + AMP + H(+) (RHEA:73579)

Literature: PMID:29867143
